Organism: Agathobacter rectalis (strain ATCC 33656 / DSM 3377 / JCM 17463 / KCTC 5835 / VPI 0990) (Eubacterium rectale)

Sub-pathway: L-valine from pyruvate
Step 3 of 4: Dihydroxy-acid dehydratase, gene ilvD (EUBREC_1877), UniProt C4ZAW6, EC 4.2.1.9
  (2R)-2,3-dihydroxy-3-methylbutanoate => 3-methyl-2-oxobutanoate + H2O [RHEA:24809]
  (2R,3R)-2,3-dihydroxy-3-methylpentanoate => (S)-3-methyl-2-oxopentanoate + H2O [RHEA:27694]
  Cofactors: [2Fe-2S] cluster, Mg(2+)
  Function: Functions in the biosynthesis of branched-chain amino acids. Catalyzes the dehydration of (2R,3R)-2,3-dihydroxy-3-methylpentanoate (2,3-dihydroxy-3-methylvalerate) into 2-oxo-3-methylpentanoate (2-oxo-3-methylvalerate) and of (2R)-2,3-dihydroxy-3-methylbutanoate (2,3-dihydroxyisovalerate) into 2-oxo-3-methylbutanoate (2-oxoisovalerate), the penultimate precursor to L-isoleucine and L-valine, respectively.
  Evidence for the pathway: by sequence model

Pathway: L-valine biosynthesis (amino-acid biosynthesis) in Agathobacter rectalis (strain ATCC 33656 / DSM 3377 / JCM 17463 / KCTC 5835 / VPI 0990) (Eubacterium rectale).
